A lipid-related gene of Caenorhabditis elegans (LIPID MAPS Proteome Database).

GO function: 3-hydroxyacyl-CoA dehydrogenase activity (IEA); coenzyme binding (IEA); enoyl-CoA hydratase activity (IEA)
GO process: fatty acid beta-oxidation (IEA)
GO component: mitochondrial fatty acid beta-oxidation multienzyme complex (IEA)
Domains: 3-hydroxyacyl-CoA dehydrogenase, C-terminal; 3-hydroxyacyl-CoA dehydrogenase, NAD binding; 6-phosphogluconate dehydrogenase, C-terminal-like; ClpP/crotonase-like domain; Crotonase_core_superfam; Dehydrogenase, multihelical; Fatty acid oxidation complex, alpha subunit, mitochondrial; NAD(P)-binding domain

The entry described above is T08B2.7, Protein T08B2.7 (Caenorhabditis elegans).